ethylphosphate (cpd25517) in ModelSEED biochemistry

formula C2H5O4P, charge -2, mass 126.0; SMILES CCOP(=O)([O-])[O-]; InChIKey ZJXZSIYSNXKHEA-UHFFFAOYSA-L

MetaCyc CPD-8978

Formed in:
- H2O + Diethylphosphoric acid => H+ + Ethanol + ethylphosphate (rxn25122, EC 3.1.3.-)
Consumed in:
- H2O + ethylphosphate => Phosphate + Ethanol (rxn25123, EC 3.1.3.1)